Automatic matches of the figure's words to Homo sapiens gene names (unchecked): AKT1, AKT2, AKT3, TP53, TP63, TP73, PIK3CA, PIK3CB, PIK3CD, PIK3CG, PIK3R3, PIK3R4, PIK3R5, PIK3R6, PIK3R1, PIK3R2, BBC3, CDKN1A, TCEAL1, NSG1, H3P16, BAX, CCND1, CCND2, CCND3, BCL2, CASP1, CASP2, CASP4, CASP5, CASP6, CASP8, CASP9, CASP10, CASP12, CASP14, CASP3, CASP7, APAF1

Caption: Corilagin-induced apoptosis signaling pathway in A2780 cells. Corilagin is effective against human ovarian cancer cell line A2780 cells in vitro by inhibiting the cell cycle and inducing apoptosis in tumor cells
Paper: Study on the Effects and Mechanism of Corilagin on A2780 Cell Apoptosis. Ziyang Xu, et al. Curr Issues Mol Biol. 2025 Feb;47(2). PMC11854497, F11
Pathway figure: Corilagin-induced apoptosis signaling pathway in A2780 cells
